# calcium-responsive transcription factor
KEGG ortholog K21595
Symbol: CARF

Genes in model organisms:
Homo sapiens (human): CARF
Mus musculus (house mouse): Carf
